VIM: innate immunity interactions
Curated in InnateDB. Organism: Homo sapiens.

Cleavage reaction involving GZMB and VIM (protein cleavage; GZMB as enzyme, VIM as enzyme target). protease assay, T cell, T-lymphocyte cell line, PMID 19103589
Complex of 17 interactors (physical association). anti tag coimmunoprecipitation, epithelial cell, embryonic kidney cell line, PMID 21827211
Complex of 18 interactors (physical association). pull down, epithelial cell, embryonic kidney cell line, PMID 21827211
Complex of 3 interactors (physical association). anti bait coimmunoprecipitation, platelet, peripheral blood, PMID 18840708
Complex of 4 interactors (physical association). coimmunoprecipitation, epithelial cell, large cell lung cancer cell line, PMID 19118655
ISG15 interacts with VIM (physical association). affinity chromatography technology, PMID 16009940; unspecified method, epithelial cell, cervical cancer cell line, PMID 16009940
STAT3 interacts with VIM (transcriptional regulation; VIM dna). electrophoretic mobility supershift assay, epithelial cell, breast adenocarcinoma cell line, PMID 14712222
Ubiquitination reaction involving VIM and UBB (ubiquitination reaction). ubiquitinase assay, T cell, T-lymphocyte cell line, PMID 24816145
VIM interacts with HNF1A (physical association). coimmunoprecipitation, hepatocyte, hepatoma cell line, PMID 18160415; affinity chromatography technology, PMID 18160415
VIM interacts with TSGA10 (physical association). affinity chromatography technology, monocyte, peripheral blood, PMID 20797700; anti bait coimmunoprecipitation, monocyte, peripheral blood, PMID 20797700